Biosynthetic pathways for isoprenoid precursors
Stable isotope and chemical inhibition analyses suggested the existence of a non-mevalonate-like pathway in the yeast Yarrowia lipolytica. Sivamoke Dissook, et al. Sci Rep. 2021;11:5598. PMC7970925, F1

Biosynthetic pathways for isoprenoid precursors. The mevalonic acid (MVA) pathway in animals, plants (cytosol), fungi, and archaea. The methylerythritol phosphate (MEP) pathway in eubacteria, green algae, and the plastids of higher plants. Abbreviations: CDP-ME, methylerythritol cytidyl diphosphate; DXP, 1-deoxy-D-xylulose 5-phosphate; DXR, DXP reductoisomerase; DXS, DXP synthase; HMBPP, 4-hydroxy-3-methyl-butenyl-1-diphosphate; IPP, Isopentenyl diphosphate; IDI, IPP:DMAPP isomerase; MEcPP, 2-C-methyl-D-erythritol-2,4-cyclodiphosphate; MK, mevalonic acid kinase; PMD, phospho-mevalonate decarboxylase; PMK, phosphomevalonate kinase; DMAPP, dimethylallyl diphosphate; HMG-CoA, hydroxymethylglutaryl-CoA; MVA, mevalonic acid; MVAP, phosphomevalonic acid; MVAPP, diphosphomevalonic acid.
